Pathway figure: Functions of tight junction proteins at different subcellular localizations
Paper: Tight Junction Proteins and the Biology of Hepatobiliary Disease. Natascha Roehlen, et al. Int J Mol Sci. 2020 Feb;21(3):825. PMC7038100, F1

Caption: Functions of tight junction proteins at different subcellular localizations. Tight junction proteins are expressed at three different locations within epithelial cells with different functions including the apical membrane (a), the basolateral membrane (b), and in the nucleus (c). (a) At the apical membrane, tight junctions (TJs) are typically built by integral membrane proteins of the CLDN or Marvel-domain containing protein family (e.g., occludin—OCLN) that connect via C-terminus bound adapter proteins to intracellular actin filaments. (b) In the normal intestinal mucosa and in various cancer cell types, basolateral localized CLDNs have been found to regulate activation of pro-MMPs into MMPs and to interact with integrins at focal adhesion complexes, hereby affecting main intracellular signaling cascades such as the MAPK pathway. Investigations on colon cancer cell lines indicate EpCAM to specifically stabilize expression of CLDN1 and 7 at the basolateral membrane and to prevent their lysosomal degradation. (c) Nuclear localization has been reported for ZO1 and ZO2 as well as CLDN1-4 in various cancer cell types and is regulated by posttranslational modification. Within the nucleus, CLDN2 retains cyclinD1 and ZONAB hereby enhancing cell proliferation. Specific interaction of ZO1 with the transcription factor ZONAB regulates G1/S-phase progression by increasing cyclin D1, while ZO2 inhibits transcription of cyclin D1 by binding to c-myc. CLDN (Claudin); c-myc (MYC proto-oncogene); EpCAM (epithelial cell adhesion molecule); FAK (focal adhesion kinase); MAPK (Mitogen-activated protein kinase); MMP (Matrix-metalloproteinase); PKA (protein kinase A); PKC (protein kinase C); PP (protein phosphatase); Src (steroid receptor coactivator); ZO1 (Zonula occludens 1); ZO2 (Zonula occludens 2); ZONAB (ZO1-associated nucleic acid binding protein).
